Ortholog: kelch repeat and BTB domain-containing protein 12
KEGG ortholog K21912
Symbol: KBTBD12

## Functional classification
KEGG Orthology (KO) > Brite Hierarchies > Protein families: genetic information processing > Ubiquitin system
Ubiquitin system > Ubiquitin ligases (E3) > Multi subunit type E3 > Cul3 complex > Adoptor and target recognizing subunit (BTB)

## Genes in model organisms
Homo sapiens (human): KBTBD12
Mus musculus (house mouse): Kbtbd12
Rattus norvegicus (rat): Kbtbd12
Danio rerio (zebrafish): kbtbd12
